Enzyme class EC 3.4.26.-: Hydrolases > Acting on peptide bonds (peptidases) > Glutamic endopeptidases

Members:

- EC 3.4.26.1: intramembrane prenyl-peptidase Rce1. Hydrolyzes the peptide bond -P2-(S-farnesyl or geranylgeranyl)C-P1'-P2'-P3'-COOH where P1' and P2' are amino acids with aliphatic sidechains and P3' is any C-terminal residue
- EC 3.4.26.2: scytalidoglutamic peptidase. Hydrolysis of proteins, with a strong preference for Phe or Tyr at position P1 and one of the smaller amino-acids at P1' in the sequence -P3 - P2 - P1 -|-P1'- P2'- P3'-. Cleaves the Tyr(26)-Thr(27) bond in the B chain of oxidized insulin, which is not cleaved by pepsin
